Caption: A proposed metabolic model involving glutamine, proline and collagen. The depicted tumor cell is also applicable to nonmalignant proliferating cells. The sources for glutamine are shown on the upper left and the source for proline is shown in the upper right. These are not necessarily specific for cellular or other anatomic sites. GSA and P5C are tautomers. Their interconversions are spontaneous. Overall, the proposed pathway is that glutamine synthesized from adequate protein intake is used for energy and de-novo synthesis of purines and pyrimidines. Proline is an important amino acid product that is used for signaling as well as an alternate source of ATP. During nutritional plenty, proline is stored in collagen, the main component of ECM. This reservoir of proline can be mobilized during conditions of nutritional stress. ECM, extracellular matrix; GSA, glutamic-γ- semialdehyde; P5C, pyrroline-5-carboxylate; ORN, ornithine; PA, polyamines; PPP, pentose phosphate pathway. The black circles designate specific enzymes numbered as follows: 1, proline dehydrogenase a.k.a. proline oxidise; 2, P5C synthase; 3, P5C reductase 1 and 2; 4, P5C reductase L; 5, glutaminase.
Paper: Proline metabolism and cancer: emerging links to glutamine and collagen. James M. Phang, et al. Curr Opin Clin Nutr Metab Care. 2015 Jan;18(1):71-77. PMC4255759, F1
Pathway figure: A proposed metabolic model involving glutamine, proline and collagen
